MNXR130793: reaction in the MetaNetX namespace

Reaction: Benzyloxycarbonyl-Val-Val-Arg + coumarin 120 = Benzyloxycarbonyl-Val-Val-Arg-7-Amino-4-methylcoumarin + H2O
Not balanced or not checked.
Compounds:
- Benzyloxycarbonyl-Val-Val-Arg (MNXM167252; sabiorkM:26986)
- coumarin 120 (MNXM16857; chebi:51771), C10H9NO2, charge 0, SMILES CC1=CC(=O)OC2=CC(N)=CC=C12
- Benzyloxycarbonyl-Val-Val-Arg-7-Amino-4-methylcoumarin (MNXM167253; sabiorkM:26987)
- H2O (WATER; mnx:WATER), H2O, charge 0, SMILES [H]O[H]
EC numbers: 3.4.22

The same reaction in each source database:
- SABIO-RK 11784: H2O + Benzyloxycarbonyl-Val-Val-Arg-7-Amino-4-methylcoumarin = NH2Mec + Benzyloxycarbonyl-Val-Val-Arg
